MNXR137272: Microsomal beta-keto-reductase

Reaction: NADP(+) (MNXM5) + 3-hydroxy-C18-CoA (MNXM6806) = 3-keto-C18-CoA (MNXM6821) + NADPH (MNXM738702)
Not balanced or not checked.
Compounds:
- NADP(+) (MNXM5; chebi:58349), C21H25N7O17P3, charge -3, SMILES NC(=O)C1=CC=C[N+]([C@@H]2O[C@H](COP(=O)([O-])OP(=O)([O-])OC[C@H]3O[C@@H](N4C=NC5=C4N=CN=C5N)[C@H](OP(=O)([O-])[O-])[C@@H]3O)[C@@H](O)[C@H]2O)=C1
- 3-hydroxy-C18-CoA (MNXM6806; seedM:cpd16771)
- 3-keto-C18-CoA (MNXM6821; seedM:cpd16783)
- NADPH (MNXM738702; chebi:57783), C21H26N7O17P3, charge -4, SMILES NC(=O)C1=CN([C@@H]2O[C@H](COP(=O)([O-])OP(=O)([O-])OC[C@H]3O[C@@H](N4C=NC5=C4N=CN=C5N)[C@H](OP(=O)([O-])[O-])[C@@H]3O)[C@@H](O)[C@H]2O)C=CC1

The same reaction in each source database:
- ModelSEED rxn13001 (Microsomal beta-keto-reductase; IFA38_3): NADPH + H+ + 3-keto-C18-CoA = NADP + 3-hydroxy-C18-CoA
